Drug: Teserpaturev (INN)
KEGG drug D12116
Also called: G47Delta

Efficacy
- Antineoplastic

Classification
- New drug approvals in Japan [br08318.html] > Cellular and gene therapy products
- New drug approvals in the USA, Europe and Japan [br08328.html] > Approval dates by FDA, EMA and PMDA

Comment
- Oncolytic virotherapy product
- Oncolytic Herpes simplex virus type 1 (HSV-1) strain F

Cross-references
- CAS: 1802360-34-4
- PubChem: 497620529
